# N-Acetylindoxyl <=> Indoxyl
KEGG reaction R03911

[Equation]
N-Acetylindoxyl <=> Indoxyl

[Compounds]
N-Acetylindoxyl (C02298, C10H9NO2)
Indoxyl (C05658, C8H7NO)

[Substrate-product pairs]
N-Acetylindoxyl / Indoxyl (RC01908)

[Pathways]
Tryptophan metabolism (map00380)

[Comment]
incomplete reaction
